# APC2 mutation
KEGG variant 10297v1, Homo sapiens
Type: Loss of function
Gene: APC2  adenomatous polyposis coli protein 2 isoform 1

Variations
- mutations; OmimVar: 612034

Networks
- Cytoskeleton in neurons (nt06541)

Diseases
- Autosomal recessive intellectual developmental disorder (H00768)
- Complex cortical dysplasia with other brain malformations (H01881)

References
- Almuriekhi M et al. Loss-of-Function Mutation in APC2 Causes Sotos Syndrome Features. Cell Rep 10:1585-1598 (2015) doi:10.1016/j.celrep.2015.02.011
- Lee S et al. Bi-allelic Loss of Human APC2, Encoding Adenomatous Polyposis Coli Protein 2, Leads to Lissencephaly, Subcortical Heterotopia, and Global Developmental Delay. Am J Hum Genet 105:844-853 (2019) doi:10.1016/j.ajhg.2019.08.013
